Ganglioside GD3(d20:0)
======================

SwissLipids class SLM:000758471.
Synonyms: N-acetyl-alpha-neuraminosyl-(2->8)-N-acetyl-alpha-neuraminosyl-(2->3)-beta-D-galactosyl-(1->4)-beta-D-glucosyl-(1<->1')-ceramide(d20:0)(2-)
Parent class: Ganglioside GD3
Formula: C55H94N3O29R
SMILES: O([C@@H]1[C@H]([C@H](O[C@@H]2[C@H](O[C@@H](OC[C@@H]([C@@H](CCCCCCCCCCCCCCCCC)O)NC(=O)*)[C@@H]([C@H]2O)O)CO)O[C@@H]([C@@H]1O)CO)O)[C@]3(O[C@]([C@@H]([C@H](C3)O)NC(C)=O)([C@@H]([C@H](O[C@]4(O[C@]([C@@H]([C@H](C4)O)NC(C)=O)([C@@H]([C@@H](CO)O)O)[H])C(=O)[O-])CO)O)[H])C([O-])=O
ChEBI: CHEBI:141665
Lipid structures in the class: 85